Pathway: acetyl-CoA biosynthesis
Organism: Streptococcus equi subsp. zooepidemicus (strain H70)

Class: Metabolic intermediate biosynthesis

Sub-pathway: acetyl-CoA from acetate
Step 1 of 2: Acetate kinase, gene ackA (SZO_01070), UniProt C0MEF7, EC 2.7.2.1
  acetate + ATP = acetyl phosphate + ADP [RHEA:11352]
  Cofactors: Mg(2+), Mn(2+)
  Location: Cytoplasm
  Function: Catalyzes the formation of acetyl phosphate from acetate and ATP. Can also catalyze the reverse reaction.
  Evidence for the pathway: by sequence model
